eloF, elongase F (Drosophila melanogaster)

Lipid-related gene in the LIPID MAPS Proteome Database (LMP008909). Gene ID 41211. UniProt Q9VH58.

Synonyms: CG16905; Dmel\CG16905
Map Location: 85E10-85E10
Catalytic Activity: A very-long-chain acyl-CoA + malonyl-CoA = CoA + a very-long-chain 3-oxoacyl-CoA + CO(2).
Similarity: Belongs to the ELO family.
GO function: fatty acid elongase activity (IDA)
GO process: courtship behavior (IMP); fatty acid elongation (ISS); pheromone metabolic process (IMP); very long-chain fatty acid biosynthetic process (IDA)
GO component: integral component of membrane (IEA)
Domains: ELO family